ATP10A (Homo sapiens): relations recorded in Recon X
The pairs below are inferred automatically from reactions and complexes. Any citations are for those, not for the pair itself.

ATP10A catalyses a step that follows the step catalysed by ATP8A1 [PMID 10198212, 10856717, 11353404]; CEPT1 [PMID 10198212, 10856717, 11353404]; CHPT1 [PMID 10198212, 10856717, 11353404]; PLD2 [PMID 10198212, 10856717, 11182251, 11353404]; PTDSS1 [PMID 10198212, 10856717, 11353404]; PTDSS2 [PMID 10198212, 10856717, 11353404]; SELENOI [PMID 10198212, 10856717, 11353404].
ATP10A catalyses a step that precedes the step catalysed by ABCB4 [PMID 7912658, 10856717, 11353404, 11826283]; ATP8A1 [PMID 10198212, 10856717, 11353404]; LRAT [PMID 1503811, 10856717, 11353404, 14596594, 15474300]; PISD [PMID 9370338, 10198212, 10856717, 11353404, 15052331]; PLA2G2A [PMID 9272153, 9417066, 10856717, 11353404]; PLD2 [PMID 9395408, 9582313, 10198212, 10856717, 11182251, 11353404]; PTDSS1 [PMID 10198212, 10856717, 11353404]; PTDSS2 [PMID 10198212, 10856717, 11353404]; SGMS1 [PMID 10856717, 11353404, 14685263].
ATP10A controls transport of the chemical 1,2-diacyl-sn-glycero-3-phosphocholine(1+) [PMID 10856717, 11353404]; phosphatidyl-L-serine [PMID 10198212, 10856717, 11353404]; phosphatidylethanolamine [PMID 10198212, 10856717, 11353404].